Predicted human protein complexes, hu.MAP 2.0, confidence level 4 of 5 (1 is the highest)

Complex 00001: PAFAH1B3, PAFAH1B2, SMAD1, ANXA6, TBCB, EHD1
Complex 00004: C8orf34, ZFAND2B, KIF13B, ASB7, OGN
Complex 00005: CEMIP2, CHST3, CRP
Complex 00006: ZNF264, ZNF805, ZNF707, CENPB, ZNF678
Complex 00014: CSRP2, ASNS
Complex 00015: TCEANC2, UBE2R2
Complex 00016: TSPAN11, ITGA6
Complex 00019: CD79B, PLAA, NF1
Complex 00024: CHMP4B, CHMP4A, CHMP5, DHX38, STMN4
Complex 00026: CELSR3, RNF157, PSG4, PSG8, MCM9
Complex 00030: NUDT8, PMPCA, HLTF
Complex 00031: SAPCD2, GPSM1, NDRG2, UGP2
Complex 00040: CAMSAP3, NCF2
Complex 00044: ADCYAP1, TIMM10B, SAV1
Complex 00049: MAP3K20, ZNF227, ZNF544
Complex 00050: AMMECR1L, PGGT1B, MACF1, HEYL
Complex 00051: MAGEB6, MAGEA1, MAGEB3, ANKHD1, SPAG1
Complex 00052: CELF1, AGFG1, CELF2
Complex 00053: PITPNA, NT5DC1, GALK2, LTA4H, HEXB, PGP
Complex 00062: FAHD1, CPT2, ARL3
Complex 00064: RPAP1, GPN2, GPN1
Complex 00065: CSDE1, TDRD3, ZNFX1, STRAP
Complex 00066: NAA30, PPARD
Complex 00069: KLHL14, KLHL26, FBXL17, KLHL28, KLHL21, IPP
Complex 00070: SKIC8, CDC73, ELOA, PAF1, CTR9, CHD8, LEO1
Complex 00071: YIPF5, YIF1A, YIF1B
Complex 00073: ANKRD27, TBC1D5, VPS26B, VPS26A, SNX32, VPS35, SNX5, SNX6, SNX1, SNX2
Complex 00074: ARHGAP5, ATP2A3, IQCF1
Complex 00076: CCDC112, TEX9, NOL4
Complex 00079: GORASP2, UBE2G1, BLZF1, CBR3
Complex 00083: CCDC69, TOP3A, RMI1, RMI2
Complex 00088: LRRFIP1, TCEAL2, TMOD1, TMOD3, FLII, SVIL, SCIN
Complex 00090: CACTIN, NUDCD1, STEEP1, RAB43, SLU7, DHX8
Complex 00093: TMEM38A, HSD3B2, HSD3B1, MTHFR, GNAZ
Complex 00102: YTHDF2, FAM50A, HDLBP, UPF1
Complex 00104: SNRNP40, CCDC88B, CLNS1A, SNRPB2, CD2BP2, SNRPD2, TXNL4A, PRPF31, SNRPB, SNRPG, SART3, SNRPF, DDX23, PRPF3, PQBP1, AKAP7, PRPF6, SNRPE, PRPF4, USP39, SART1, LSM8, LSM2, TUT1, LSM5, PPIH, GGCT, LSM1, LSM3, LSM6, LSM4
Complex 00107: IFNA1;IFNA13, TNNI3, IFNA4, IFNA5, IFNA7, IFNA2
Complex 00110: PKD2L2, FAM3D, PKD2
Complex 00117: MGAT4A, WASHC3, ATG13, ULK1, WASH6P
Complex 00120: STARD7, AGFG2, KHDC4